A biochemical reaction

Equation:
(3S)-Citramalyl-CoA <=> Acetyl-CoA + Pyruvate

Compounds:
Pyruvate (C00022, C3H4O3)
Acetyl-CoA (C00024, C23H38N7O17P3S)
(3S)-Citramalyl-CoA (C01011, C26H42N7O20P3S)

Substrate-product pairs:
Acetyl-CoA / (3S)-Citramalyl-CoA (RC00502)
Pyruvate / (3S)-Citramalyl-CoA (RC01205)

Pathways:
C5-Branched dibasic acid metabolism (map00660)
Other carbon fixation pathways (map00720)
Metabolic pathways (map01100)
Microbial metabolism in diverse environments (map01120)
Carbon metabolism (map01200)

Modules:
3-Hydroxypropionate bi-cycle (M00376)

The reaction described above: (3S)-citramalyl-CoA pyruvate-lyase (acetyl-CoA-forming)
KEGG reaction R00237

Enzymes:
(S)-citramalyl-CoA lyase (EC 4.1.3.25)

Orthologs:
malyl-CoA/(S)-citramalyl-CoA lyase (mcl, K08691)
(S)-citramalyl-CoA lyase (K18292)
(S)-citramalyl-CoA lyase (CLYBL, K11390): human CLYBL

Comment:
the second step of two-step reaction (R03153+R00237, R00325, ec 4.1.3.22)

Cross-references:
RHEA: 22615

References:
Sasikaran J et al. Bacterial itaconate degradation promotes pathogenicity. Nat Chem Biol 10:371-7 (2014) PMID:24657929
